Ortholog: thermostable direct hemolysin
KEGG ortholog K11019
Symbol: tdh

[Functional classification]
  KEGG Orthology (KO) > Brite Hierarchies > Protein families: signaling and cellular processes > Bacterial toxins
  Bacterial toxins > Type II toxins: Membrane damaging toxins > Pore-forming toxins, Other

[References]
  Hardy SP et al. Single channel evidence for innate pore-formation by Vibrio parahaemolyticus thermostable direct haemolysin (TDH) in phospholipid bilayers. FEMS Microbiol Lett 240:81-5 (2004) doi:10.1016/j.femsle.2004.09.015
  Nagayama K et al. Characterisation of a haemolysin related to Vp-TDH produced by a Kanagawa phenomenon-negative clinical isolate of Vibrio parahaemolyticus. J Med Microbiol 42:83-90 (1995) PMID:7869352
